beta-L-mannose (cpd23021) in ModelSEED biochemistry

formula C6H12O6, charge 0, mass 180.0; SMILES OC[C@@H]1O[C@H](O)[C@H](O)[C@H](O)[C@H]1O; InChIKey WQZGKKKJIJFFOK-YJRYQGEOSA-N

Synonyms: beta-L-mannopyranose

MetaCyc CPD-11611

Formed in:
- H2O [inside] + ATP [inside] + beta-L-mannose [outside] => ADP [inside] + Phosphate [inside] + H+ [inside] + beta-L-mannose [inside] (rxn18378, EC 3.6.3.17)
- beta-L-mannose [outside] <=> beta-L-mannose [inside] (rxn29400)
- H+ [outside] + beta-L-mannose [outside] <=> H+ [inside] + beta-L-mannose [inside] (rxn29573)